A drug

Properties
Formula: C70H92ClN17O14. (C2H4O2)x

Efficacy
Antineoplastic, Gonadotropin-releasing hormone receptor antagonist

Targets
GNRHR

Pathways of the targets
Neuroactive ligand-receptor interaction (hsa04080)
GnRH signaling pathway (hsa04912)

The drug described above: Cetrorelix acetate (JAN/USAN)
KEGG drug D01685
Also called: Cetrotide (TN)

Classification
Anatomical Therapeutic Chemical (ATC) classification > H SYSTEMIC HORMONAL PREPARATIONS, EXCL. SEX HORMONES AND INSULINS > H01 PITUITARY AND HYPOTHALAMIC HORMONES AND ANALOGUES > H01C HYPOTHALAMIC HORMONES > H01CC Anti-gonadotropin-releasing hormones > H01CC02 Cetrorelix
USP drug classification > Hormonal Agents, Suppressant (Pituitary) > Cetrorelix
USP drug classification > Infertility Agents > Cetrorelix
Therapeutic category of drugs in Japan > 2  Agents affecting individual organs > 24  Hormones > 249  Miscellaneous > 2499  Others
Target-based classification of drugs > G Protein-coupled receptors > Rhodopsin family > Gonadotropin-releasing hormone > GNRHR
New drug approvals in the USA [br08319.html] > New molecular entities and new therapeutic biological products
New drug approvals in Europe [br08329.html] > European public assessment reports (EPAR) authorised medicine
New drug approvals in Japan [br08318.html] > Drugs with new active ingredients
New drug approvals in the USA, Europe and Japan [br08328.html] > Approval dates by FDA, EMA and PMDA

Comment
Prevention of premature LH surges in patients undergoing controlled ovarian stimulation
Therapeutic category: 2499
ATC code: H01CC02
Chemical structure group: DG00505
Product (DG00505): D01685<JP/US>

Cross-references
CAS: 145672-81-7
PubChem: 7848748
LigandBox: D01685
NIKKAJI: J1.608.859E
